Organism: Pseudomonas aeruginosa PAO1
General function: Coenzyme transport and metabolism
Specific function: Catalyzes the conversion of 7,8-dihydroneopterin triphosphate (H2NTP) to 6-carboxy-5,6,7,8-tetrahydropterin (CPH4) and acetaldehyde. Can also convert 6-pyruvoyltetrahydropterin (PPH4) and sepiapterin to CPH4; these 2 compounds are probably intermediates in the reaction from H2NTP

Metabolites:
6-Carboxy-5,6,7,8-tetrahydropterin; 7,8-dihydroneopterin 3'-triphosphate; Acetaldehyde; Dihydroneopterin triphosphate; Dyspropterin; Hydrogen ion; Triphosphate; Water

Gene Ontology:
Function: 6-pyruvoyltetrahydropterin synthase activity; binding; carbon-oxygen lyase activity; carbon-oxygen lyase activity, acting on phosphates; catalytic activity; cation binding; ion binding; lyase activity; metal ion binding
Process: biosynthetic process; cellular biosynthetic process; heterocycle biosynthetic process; metabolic process; pteridine and derivative biosynthetic process; tetrahydrobiopterin biosynthetic process

Protein: 6-carboxy-5,6,7,8-tetrahydropterin synthase (queD, PA2666); also called CPH4 synthase, Queuosine biosynthesis protein queD